Pathway figure: TLR and NLR pathways driving pro-inflammatory state after exposure to extracellular and Intracellular microbial products
Paper: The enteric microbiome in hepatobiliary health and disease. James H. Tabibian, et al. Liver Int. ;36(4):480-487. PMC4825184, Fig. 1
Candidate Homo sapiens genes, from OCR of the figure and alias matching: TLR5, MYD88, NOD1, IL19

Caption: Schematic representation of TLR and NLR pathways driving pro-inflammatory state after exposure to extracellular and Intracellular microbial products. TLRs are localized either on the cell surface (TLR 2, 1,4, 6, 11) or within an endosome (TLR 3, 7, 9) of biliary epithelial, sinusoidal, endothelial, stellate, Kupffer cells and hepatocytes. TLR 2, 1 and 6 associate with each other and adaptor proteins, thereby initiating (i) MyD88 adaptor protein-dependent NFκB activation and subsequent transcription of inflammatory cytokines (e.g. IL-1β and IL-18). TLR3 and TLR4, when stimulated, also initiate (ii) the TRIF pathway, which activates downstream IRFs and subsequent transcription of type I interferons. NLRs such as NOD1/2, when stimulated by intracellularly incorporated signals (e.g. bacterial peptidoglycans), form inflamma- some complexes that lead to both (iii) NFκB activation and caspase production, the latter of which (iv) activates precursor cytokines, e.g. IL- 1 β and IL-18. IL, interleukin; IRF, interferon regulatory factor; NLR, NOD-like receptor; NOD, nucleotide-binding oligomerization domain; TLR, toll-like receptor; TRIF, TIR-domain-containing adapter-inducing interferon-β.
